L-lysyl-/S-(2E,6E,10E)-geranylgeranyl-L-cysteinyl-[protein] (cpd43258) in ModelSEED biochemistry

Consumed in:
- strcoa + L-lysyl-/S-(2E,6E,10E)-geranylgeranyl-L-cysteinyl-[protein] <=> CoA + H+ + N(6)-octadecanoyl-L-lysyl-/S-(2E,6E,10E)-geranylgeranyl-L-cysteinyl-[protein] (rxn54727)
- Palmitoyl-CoA + L-lysyl-/S-(2E,6E,10E)-geranylgeranyl-L-cysteinyl-[protein] <=> CoA + H+ + N(6)-hexadecanoyl-L-lysyl-/S-(2E,6E,10E)-geranylgeranyl-L-cysteinyl-[protein] (rxn54728)
- Lauroyl-CoA + L-lysyl-/S-(2E,6E,10E)-geranylgeranyl-L-cysteinyl-[protein] <=> CoA + H+ + N(6)-dodecanoyl-L-lysyl-/S-(2E,6E,10E)-geranylgeranyl-L-cysteinyl-[protein] (rxn54732)
- Decanoyl-CoA + L-lysyl-/S-(2E,6E,10E)-geranylgeranyl-L-cysteinyl-[protein] <=> CoA + H+ + N(6)-decanoyl-L-lysyl-/S-(2E,6E,10E)-geranylgeranyl-L-cysteinyl-[protein] (rxn54733)